Class: enzyme

Members:
1. egl-9 family hypoxia inducible factor 2: EGLN2 (egl-9 family hypoxia inducible factor 2)
2. egl-9 family hypoxia inducible factor 1: EGLN1 (egl-9 family hypoxia inducible factor 1)
3. egl-9 family hypoxia inducible factor 3: EGLN3 (egl-9 family hypoxia inducible factor 3)

Target family: Prolyl hydroxylases